Imidazole acetaldehyde (cpd03052) in ModelSEED biochemistry

formula C5H6N2O, charge 0, mass 110.0; SMILES O=CCc1c[nH]cn1; InChIKey MQSRGWNVEZRLDK-UHFFFAOYSA-N

Synonyms: (imidazol-4-yl)acetaldehyde; 1H-Imidazole-4-acetaldehyde; 1H-imidazol-4-ylacetaldehyde; Imidazole-4-acetaldehyde; imidazole-4-acetaldehyde

KEGG C05130; MetaCyc IMIDAZOLE_ACETALDEHYDE; ChEBI 27398; BiGG im4act

Formed in:
- H2O + O2 + Histamine => NH3 + H2O2 + H+ + Imidazole acetaldehyde (rxn01550, EC 1.4.3.22)
- H+ + Imidazole pyruvate => CO2 + Imidazole acetaldehyde (rxn03328)
- H2O + Histamine + O2- => NH3 + H2O2 + H+ + Imidazole acetaldehyde (rxn28876, EC 1.4.3.22)
Consumed in:
- H2O + NAD + Imidazole acetaldehyde => NADH + H+ + 4-Imidazoleacetate (rxn02853, EC 1.2.1.3)